Caption: Overview of the potential impact of caspase-3 degradation of Inh3 on cell functions. This diagram shows the potential impact of caspase-3 on Inh3 degradation within a simplified scheme of the apoptotic pathways. Since caspase-3 is a primary executioner caspase, Inh3 degradation is expected to accompany caspase-3-activated apoptotic signaling pathways whether these are generated through the intrinsic or extrinsic pathways. Inh3 is a potent PP1 inhibitor and controls a significant fraction of the cellular pool of PP1γ1 and PP1α. In addition, it also controls the subcellular localization of PP1γ1 to the nucleolus. Degradation of Inh3 leads to release of active PP1 catalytic subunits, which are no longer restrained to their normal subcellular compartments. As a consequence, unregulated dephosphorylation of PP1 substrates by the active PP1 catalytic subunits takes place, leading to disruption of cellular processes. The circled plus sign is used here to indicate a proapoptotic effect. Among the PP1 substrates are a subset of those that are involved in apoptotic signaling pathways. Their unregulated dephosphorylation might also affect apoptotic signaling. On the right side of the diagram is a simplified outline of the intrinsic pathway to indicate the interactions of the Bcl-2 and BH3 family of proteins, of which several, including Bcl-2 and BAD, have been reported to be regulated by protein phosphatase-1 activity. Unregulated dephosphorylation of these proteins could produce a proapoptotic signaling effect. This would provide a potential feedback mechanism that is shown by the dotted arrow.
Paper: Protein Phosphatase-1 Inhibitor-3 Is an in Vivo Target of  Caspase-3 and Participates in the Apoptotic  Response. Hua-Shan Huang, et al. J Biol Chem. 2008 Jun 27;283(26):18135-18146. PMC2440612, F8
Pathway figure: Overview of the potential impact of caspase-3 degradation of Inh3 on  cell functions
